Rab13 (MGI:MGI:1927232)
Organism: Mus musculus
Type: Gene Ontology causal activity model

Annotated activities:
- Rab13 has GTPase activity [author statement supported by traceable reference: PMID 11025210]
- Rab13 acts causally upstream of or within intracellular protein transport [author statement supported by traceable reference: PMID 11042173]
Other statements:
- Rab13 (located in Golgi apparatus) [direct assay: PMID 11042173]
- Rab13 (located in bicellular tight junction) [direct assay: PMID 11025210]
- Rab13 (located in cell-cell junction) [direct assay: PMID 11025210]
- Rab13 (located in cytoplasmic vesicle) [author statement supported by traceable reference: PMID 11025210]
- Rab13 (located in extrinsic component of plasma membrane) [author statement supported by traceable reference: PMID 11025210]